Pathway figure: Genome-Wide RNA Sequencing of Human Trabecular Meshwork Cells Treated with TGFB1: Relevance to Pseudoexfoliation Glaucoma
Paper: Genome-Wide RNA Sequencing of Human Trabecular Meshwork Cells Treated with TGF-β1: Relevance to Pseudoexfoliation Glaucoma. Anton W. Roodnat, et al. Biomolecules. 2022 Nov;12(11):1693. PMC9687758, F10
Candidate Homo sapiens genes, from OCR of the figure and alias matching: SMAD7, SMAD2, SMAD3, SMAD1, PALS1, AMOT, SMAD4, LATS1, APC, AREG, AFP, SOX2
Candidate Mus musculus genes, from OCR of the figure and alias matching: Far, Smad7, Smad2, Smad3, Smad1, Pals1, Amot, Smad4, Lats1, Apc, Areg, Afp, Sox2

Caption: Annotation of genes in the KEGG generated hsa04390 pathway; the Hippo signaling pathway. Differentially expressed genes in the hsa04390 pathway have been annotated using R package Pathview. Gene expression has been normalised to a range of [−1, 1] to enhance visibility in which orange corresponds to upregulation while cyan corresponds to downregulation. Grey coloured genes are expressed but not differentially so. White coloured genes were not found to be expressed in our dataset.
